phsophatidyl-L-serine carboxy-lyase
KEGG reaction R02055

[Equation]
Phosphatidylserine <=> Phosphatidylethanolamine + CO2

[Compounds]
  CO2 (C00011, CO2)
  Phosphatidylethanolamine (C00350, C7H12NO8PR2)
  Phosphatidylserine (C02737, C8H12NO10PR2)

[Substrate-product pairs]
  Phosphatidylethanolamine / Phosphatidylserine (RC00299)

[Pathways]
  Glycerophospholipid metabolism (map00564)
  Metabolic pathways (map01100)
  Biosynthesis of secondary metabolites (map01110)

[Modules]
  Phosphatidylethanolamine (PE) biosynthesis, PA => PS => PE (M00093)

[Enzymes]
  phosphatidylserine decarboxylase (EC 4.1.1.65)

[Orthologs]
  phosphatidylserine decarboxylase (psd, PISD, K01613): human PISD; budding yeast PSD2, PSD1; Arabidopsis PSD1, PSD3, PSD2; E. coli psd

[Cross-references]
  RHEA: 20831
